multiple inositol-polyphosphate phosphatase
Rhea reaction RHEA:77127

Enzyme classification: EC 3.1.3.62, multiple inositol-polyphosphate phosphatase
Equation: 1D-myo-inositol 1,2,3-trisphosphate + H2O = 1D-myo-inositol 2,3-bisphosphate + phosphate
Participants:
- 1D-myo-inositol 1,2,3-trisphosphate [1D-myo-inositol 1,2,3-trisphosphate(6−)]: CHEBI:195536; formula C6H9O15P3, charge -6; SMILES O=P([O-])([O-])O[C@@H]1[C@H](OP(=O)([O-])[O-])[C@@H](O)[C@H](O)[C@@H](O)[C@@H]1OP(=O)([O-])[O-]
- H2O [water]: CHEBI:15377; formula H2O, charge 0; SMILES O
- 1D-myo-inositol 2,3-bisphosphate [1D-myo-inositol 2,3-bisphosphate(4−)]: CHEBI:195538; formula C6H10O12P2, charge -4; SMILES O=P([O-])([O-])O[C@@H]1[C@@H](O)[C@H](O)[C@@H](O)[C@H](O)[C@@H]1OP(=O)([O-])[O-]
- phosphate [hydrogenphosphate]: CHEBI:43474; formula HO4P, charge -2; SMILES O=P([O-])([O-])O
Reaction SMILES (left to right): O=P([O-])([O-])O[C@@H]1[C@H](OP(=O)([O-])[O-])[C@@H](O)[C@H](O)[C@@H](O)[C@@H]1OP(=O)([O-])[O-].[H]O[H]>>O=P([O-])([O-])O[C@@H]1[C@@H](O)[C@H](O)[C@@H](O)[C@H](O)[C@@H]1OP(=O)([O-])[O-].O=P([O-])([O-])O
Status: approved, chemically balanced.

Enzymes curated in Swiss-Prot (5 proteins, 5 organisms):
- Homo sapiens (Human): MINPP1, Multiple inositol polyphosphate phosphatase 1 (Q9UNW1; physiological direction left-to-right; experimental; PMID:36589890)
- Gallus gallus (Chicken): MINPP1, Multiple inositol polyphosphate phosphatase 1 (F1NPQ2; physiological direction left-to-right; by similarity)
- Mus musculus (Mouse): Minpp1, Multiple inositol polyphosphate phosphatase 1 (Q9Z2L6; physiological direction left-to-right; by similarity)
- Pongo abelii (Sumatran orangutan) (Pongo pygmaeus abelii): MINPP1, Multiple inositol polyphosphate phosphatase 1 (Q5R890; physiological direction left-to-right; by similarity)
- Rattus norvegicus (Rat): Minpp1, Multiple inositol polyphosphate phosphatase 1 (O35217; physiological direction left-to-right; by similarity)

Literature: PMID:36589890
